Curated chemical-gene interactions, Comparative Toxicogenomics Database
Organism: Rattus norvegicus

Interactions in context:
- Mefenamic Acid inhibits the reaction [SULT1A1 protein results in increased sulfation of the compound] (PMID 11181495)

Compound: harmol (MeSH C001326)
